One subsystem of iECABU_c1320, a genome-scale metabolic model of Escherichia coli ABU 83972: 2 reactions and 6 genes.

- Periplasmic lipid A binding protein + 1' Phosphoethanolamin lipidIVa => 1' Phosphoethanolamin lipidIVa in the periplasm. Phosphoethanolamine lipid IVa transport via vector periplasm to extracellular, encoded by (lptB and yjgP and yjgQ) or (lptB and yjgP and yjgQ and yrbK).
- 1' Phosphoethanolamin lipidIVa [periplasm] => Periplasmic lipid A binding protein [periplasm] + 1' Phosphoethanolamin lipidIVa [extracellular space]. Phosphoethanolamine lipid IVa transport via vector periplasm to extracellular, encoded by imp and rlpB.

Subsystem: Lipopolysaccharide Biosynthesis Recycling